MNXR168415: arsenate reductase (thioredoxin)

Reaction: [thioredoxin]-dithiol (MNXM1090213) + arsenate (MNXM1137656) = [thioredoxin]-disulfide (MNXM1090214) + arsenite (MNXM739272) + H2O (WATER)
Not balanced or not checked.
Compounds:
- [thioredoxin]-dithiol (MNXM1090213; rheaG:10698)
- arsenate (MNXM1137656; chebi:48597), HAsO4, charge -2, SMILES [H]O[As](=O)([O-])[O-]
- [thioredoxin]-disulfide (MNXM1090214; rheaG:10700)
- arsenite (MNXM739272; chebi:29242), H2AsO3, charge -1, SMILES [H]O[As]([O-])O[H]
- H2O (WATER; mnx:WATER), H2O, charge 0, SMILES [H]O[H]
EC numbers: 1.20.4.4 (arsenate reductase (thioredoxin))

The same reaction in each source database:
- Rhea 43848: arsenate + [thioredoxin]-dithiol + H(+) = arsenite + [thioredoxin]-disulfide + H2O
